S-adenosyl-L-methionine biosynthesis in Rhizorhabdus wittichii (strain DSM 6014 / CCUG 31198 / JCM 15750 / NBRC 105917 / EY 4224 / RW1) (Sphingomonas wittichii)

Class: Amino-acid biosynthesis

Sub-pathway: S-adenosyl-L-methionine from L-methionine
Step 1 of 1: S-adenosylmethionine synthase, gene metK (Swit_3373), UniProt A5VBQ3, EC 2.5.1.6
  L-methionine + ATP + H2O = S-adenosyl-L-methionine + phosphate + diphosphate [RHEA:21080]
  Cofactors: Mg(2+), K(+)
  Location: Cytoplasm
  Evidence for the pathway: by sequence model
